# INSR (insulin receptor)

Organism: Homo sapiens
Source: PhosphoSitePlus kinase-substrate dataset
Notation: residue and position, then seven residues on each side, with modifiable residues in lower case

Substrates (15):
- BLVRA (biliverdin reductase A): Y291 LAEEIQkyCCSRK__ (in vitro); Y198 EERKEDQyMKMtVCL in Biliv-reduc_cat (in vitro); Y228 PGLKRNRyLsFHFks in Biliv-reduc_cat (in vitro)
- IRS1 (insulin receptor substrate 1): Y989 VPssRGDyMTMQMSC (in vitro); Y896 EPKsPGEyVNIEFGS (in vitro); Y1179 GLENGLNyIDLDLVk (in vitro)
- GAB1 (GRB2 associated binding protein 1): Y242 FFQQQMIyDsPPSRA (in vitro); Y659 VADERVDyVVVDQQK (in vitro); Y373 AsDtDssyCIPTAGM (in vitro); Y589 SHDSEENyVPMNPNL (in vitro); Y447 SEELDENyVPMNPNs (in vitro); Y472 EPIQEANyVPMtPGT (in vitro); Y285 TEADGELyVFNTPSG (in vitro); Y627 KGDKQVEyLDLDLDs (in vitro)
- PIK3R3 (phosphoinositide-3-kinase regulatory subunit 3): Y341 NEDADENyFINEEDE (in vivo and in vitro)
- NFKBIA (NFKB inhibitor alpha): Y42 DsMkDEEyEQMVkEL (in vitro)
- PIK3R1 (phosphoinositide-3-kinase regulatory subunit 1): Y607 NENtEDQysLVEDDE (in vitro); Y368 STKMHGDytLTLRKG in SH2 (in vitro); Y580 LRKtRDQyLMWLTQK in PI3K_P85_iSH2 (in vitro)
- ARHGAP5 (Rho GTPase activating protein 5): Y306 NHPDYEEyINLEGTR in RhoGAP-FF1 (in vitro)
- PTEN (phosphatase and tensin homolog): Y174 TIPSQRRyVyyysyL (in vitro); Y27 GFDLDLTyIYPNIIA (in vitro)
- INSR (insulin receptor): Y1173 FGMTRDIyETDyyRK in PK_Tyr_Ser-Thr (in vitro); S1302 EENKAPEsEELEMEF (in vitro); S1348 GGRDGGSsLGFkRsy (in vitro); Y1343 sLGFKRSyEEHIPyT (in vitro); Y999 yASSNPEyLSASDVF (in vitro); S1314 EENKAPEsEELEMEF (in vitro); Y1355 sLGFkRsyEEHIPyt (in vitro); Y1189 RDIyEtDyyRkGGkG in PK_Tyr_Ser-Thr (in vitro); Y1177 RDIyETDyyRKGGKG in PK_Tyr_Ser-Thr (in vitro); Y992 DGPLGPLyASSNPEy (in vitro); Y1349 SyEEHIPyTHMNGGK (in vitro); Y1178 DIyETDyyRKGGKGL in PK_Tyr_Ser-Thr (in vitro); S1336 GGRDGGSsLGFKRSy (in vitro); Y1011 DVFPCSVyVPDEWEV (in vitro); Y1361 syEEHIPytHMNGGK (in vitro); Y1185 FGMTRDIyEtDyyRk in PK_Tyr_Ser-Thr (in vitro); Y1190 DIyEtDyyRkGGkGL in PK_Tyr_Ser-Thr (in vitro)
- CCDC88C (coiled-coil and HOOK domain protein 88C): Y2025 PQTVWyEyGCV____ (in vitro)
- CBL (Cbl proto-oncogene): Y700 EGEEDtEyMtPssRP (in vivo, rat kinase); Y371 TQEQyELyCEMGSTF (in vivo, rat kinase); Y774 sENEDDGyDVPKPPV (in vivo, rat kinase)
- DOK1 (docking protein 1): Y362 DPKEDPIyDEPEGLA (in vitro); Y398 ARVkEEGyELPyNPA (in vitro)
- PTPN6 (protein tyrosine phosphatase non-receptor type 6): Y536 QkGQEsEyGNItyPP (in vivo and in vitro)
- PHB1 (prohibitin 1): Y114 FtsIGEDyDERVLPs in Band_7 (in vitro)
- PPP2CA (protein phosphatase 2 catalytic subunit alpha): Y307 VTRRtPDyFl_____ (in vitro)
